Malathion degradation pathway (EAWAG Biocatalysis/Biodegradation Database)

Malathion is an organophosphate pesticide commonly used in the United States for controlling mosquito populations. The toxicity of malathion is low but acute exposure in high doses may cause a variety of symptoms including nausea, dizziness, or confusion. Malaoxon is a potent cholinesterase inhibitor that can be formed from malathion under certain conditions. Exposure to malaoxon can lead to complications in the central nervous system (Edwards, 2006. US Environmental Protection Agency - Prevention, Pesticides and Toxic Substances EPA 738-R-06-030).
The predominant biodegradation pathway for malathion involves formation of mono- and diacid metabolites through carboxylesterase activity. Oxidative desulfurization and demethylation leads to complete mineralization. Other minor routes of metabolism include initial oxidation to remove sulfur and methyl groups (Laveglia and Dahm, 1977).
Pseudomonas aeruginosa AA112 is able to use malathion as a sole carbon source. Abo-Amer (2007) observed the formation of diethylsuccinate and succinate metabolites. The intermediate steps in this pathway have not been characterized. However, the reduction of -SH to -H (diethyl 2-mercaptosuccinate -> diethylsuccinate) may be abiotic (Hebting et al., 2003).

Reactions in order from the starting compound:
1. Malathion (CCOC(=O)CC(SP(=S)(OC)OC)C(=O)OCC) => Diethyl malate (CCOC(=O)CC(O)C(=O)OCC); catalysed by no enzyme named; reference: Matsumura F, Boush GM. Science (1966) 153(741): 1278-80.
2. Malathion (CCOC(=O)CC(SP(=S)(OC)OC)C(=O)OCC) + OH- => Ethanol (CCO) + Malathion monocarboxylate (CCOC(=O)C(CC([O-])=O)SP(=S)(OC)OC); catalysed by malathion esterase (EC 3.1.1.-); rule bt0024: Ester to Alcohol + Carboxylate; reference: Laveglia J, Dahm PA. Annu Rev Entomol (1977) 22: 483-513.
3. Malathion (CCOC(=O)CC(SP(=S)(OC)OC)C(=O)OCC) + OH- => Methanol (CO) + Desmethyl malathion (CCOC(=O)CC(SP([O-])(=S)OC)C(=O)OCC); catalysed by malathion phosphodiesterase (EC 3.1.4.-); rule bt0361: aliphatic Thiophosphoester to Alcohol + aliphatic Thiophospate; reference: Matsumura F, Boush GM. Science (1966) 153(741): 1278-80.
4. Malathion (CCOC(=O)CC(SP(=S)(OC)OC)C(=O)OCC) + [O] => Malaoxon (CCOC(=O)CC(SP(=O)(OC)OC)C(=O)OCC) + [S]; catalysed by malathion oxidoreductase (EC 1.14.-.-); rule bt0103: Thiophosphate diester to Phosphate diester; reference: Mostafa IY, Bahig MR, Fakhr IM, Adam Y. Z Naturforsch B (1972) 27(9): 1115-6.
5. Malathion monocarboxylate (CCOC(=O)C(CC([O-])=O)SP(=S)(OC)OC) + OH- => Ethanol (CCO) + Malathion dicarboxylate (COP(=S)(OC)SC(CC([O-])=O)C([O-])=O); catalysed by malathion monocarboxylate esterase (EC 3.1.1.-); rule bt0024: Ester to Alcohol + Carboxylate; reference: Laveglia J, Dahm PA. Annu Rev Entomol (1977) 22: 483-513.
6. Malaoxon (CCOC(=O)CC(SP(=O)(OC)OC)C(=O)OCC) + H2O => Methanol (CO) + S-(Diethylsuccinyl)-O-methylphosphorothioate (CCOC(=O)CC(SP([O-])(=O)OC)C(=O)OCC); catalysed by malaoxon phosphodiesterase (EC 3.1.4.-); rule bt0361: aliphatic Phosphoester to Alcohol; reference: Abo-Amer AE. Acta Microbiol Immunol Hung (2007) 54(3): 261-77.
7. Malathion dicarboxylate (COP(=S)(OC)SC(CC([O-])=O)C([O-])=O) + O2 + 2H+ + 2e- => Dimethyldithiophosphate (COP(S)(=S)OC) + Oxaloacetate ([O-]C(=O)CC(=O)C([O-])=O) + H2O; catalysed by malathion dicarboxylate oxidoreductase (EC 1.14.-.-); rule bt0259: Monoalkylthiophosphate to Aldehyde + Thiophosphate; reference: Laveglia J, Dahm PA. Annu Rev Entomol (1977) 22: 483-513.
8. S-(Diethylsuccinyl)-O-methylphosphorothioate (CCOC(=O)CC(SP([O-])(=O)OC)C(=O)OCC) + H2O => Methanol (CO) + S-(Diethylsuccinyl)-phosphorothioate (CCOC(=O)CC(SP([O-])([O-])=O)C(=O)OCC); catalysed by S-(diethylsuccinyl)-O-methylphosphorothioate phosphodiesterase (EC 3.1.4.-); rule bt0361: aliphatic Phosphoester to Alcohol; reference: Abo-Amer AE. Acta Microbiol Immunol Hung (2007) 54(3): 261-77.
9. Dimethyldithiophosphate (COP(S)(=S)OC) + [O] => Dimethylthiophosphate (COP([O-])(=S)OC) + [S] + H+; catalysed by dimethyldithiophosphate oxidoreductase (EC 1.14.-.-); rule bt0103: Dithiophosphate diester to Thiophosphate diester; reference: Laveglia J, Dahm PA. Annu Rev Entomol (1977) 22: 483-513.
10. S-(Diethylsuccinyl)-phosphorothioate (CCOC(=O)CC(SP([O-])([O-])=O)C(=O)OCC) + H2O => Phosphate ([O-]P([O-])([O-])=O) + Diethyl 2-mercaptosuccinate (CCOC(=O)CC(S)C(=O)OCC); catalysed by aryldialkylphosphatase (EC 3.1.8.1); rule bt0432: Cyanophosphate derivative to Phosphate derivative + cyanide; reference: Abo-Amer AE. Acta Microbiol Immunol Hung (2007) 54(3): 261-77.
11. Dimethylthiophosphate (COP([O-])(=S)OC) + OH- => Methylthiophosphate (COP([O-])([O-])=S) + Methanol (CO); catalysed by dimethylthiophosphate phosphodiesterase (EC 3.1.4.-); rule bt0361: aliphatic Thiophosphoester to Alcohol + aliphatic Thiophospate; reference: Laveglia J, Dahm PA. Annu Rev Entomol (1977) 22: 483-513.
12. Dimethylthiophosphate (COP([O-])(=S)OC) + [O] => Dimethylphosphate (COP([O-])(=O)OC) + [S]; catalysed by dimethylthiophosphate oxidoreductase (EC 1.14.-.-); rule bt0103: Thiophosphate diester to Phosphate diester; reference: Mostafa IY, Bahig MR, Fakhr IM, Adam Y. Z Naturforsch B (1972) 27(9): 1115-6.
13. Diethyl 2-mercaptosuccinate (CCOC(=O)CC(S)C(=O)OCC) + 2H+ + 2e- => Diethyl succinate (CCOC(=O)CCC(=O)OCC) + H2S; catalysed by no enzyme named; rule bt0435: Thiol to RH + H2S; reference: Abo-Amer AE. Acta Microbiol Immunol Hung (2007) 54(3): 261-77.
14. Methylthiophosphate (COP([O-])([O-])=S) + OH- => Methanol (CO) + Thiophosphate ([O-]P([O-])([O-])=S); catalysed by methylthiophosphate phosphomonoesterase (EC 3.1.3.-); rule bt0361: aliphatic Thiophosphoester to Alcohol + aliphatic Thiophospate; reference: Laveglia J, Dahm PA. Annu Rev Entomol (1977) 22: 483-513.
15. Dimethylphosphate (COP([O-])(=O)OC) + OH- => Methanol (CO) + Methylphosphate (COP([O-])([O-])=O); catalysed by dimethylphosphate phosphodiesterase (EC 3.1.4.-); rule bt0361: aliphatic Phosphoester to Alcohol; reference: Mostafa IY, Bahig MR, Fakhr IM, Adam Y. Z Naturforsch B (1972) 27(9): 1115-6.
16. Diethyl succinate (CCOC(=O)CCC(=O)OCC) + H2O => Ethyl succinate (CCOC(=O)CCC([O-])=O); catalysed by diethylsuccinate esterase (EC 3.1.1.-); rule bt0024: Ester to Alcohol + Carboxylate; reference: Abo-Amer AE. Acta Microbiol Immunol Hung (2007) 54(3): 261-77.
17. Thiophosphate ([O-]P([O-])([O-])=S) + [O] => Phosphate ([O-]P([O-])([O-])=O) + [S]; catalysed by thiophosphate oxidoreductase (EC 1.14.-.-); rule bt0103: Thiophosphate diester to Phosphate diester; reference: Mostafa IY, Fakhr IM, Bahig MR, el-Zawahry YA. Arch Mikrobiol (1972) 86(3): 221-4.
18. Methylphosphate (COP([O-])([O-])=O) + OH- => Methanol (CO) + Phosphate ([O-]P([O-])([O-])=O); catalysed by methylphosphate phosphomonoesterase (EC 3.1.3.-); rule bt0361: aliphatic Phosphoester to Alcohol; reference: Mostafa IY, Fakhr IM, Bahig MR, el-Zawahry YA. Arch Mikrobiol (1972) 86(3): 221-4.
19. Ethyl succinate (CCOC(=O)CCC([O-])=O) + H2O => Succinate ([O-]C(=O)CCC([O-])=O); catalysed by ethylsuccinate esterase (EC 3.1.1.-); rule bt0024: Ester to Alcohol + Carboxylate; reference: Abo-Amer AE. Acta Microbiol Immunol Hung (2007) 54(3): 261-77.

Text map:
                            Malathion                  Malathion                      Malathion                      Malathion
                          Rhizobium spp.             Rhizobium spp.                 Rhizobium spp.          Pseudomonas aeruginosa AA112
                         Arthrobacter sp.          Trichoderma viride             Trichoderma viride             Aspergillus niger
                        Trichoderma viride          Pseudomonas sp.                Pseudomonas sp.              Penicillium notatum
                         Pseudomonas sp.                   |                              |                      Rhizoctonia solani
                                |                          |                              |                              |
                      malathion |                        A v                    malathion |                    malathion |
                       esterase |                          |            phosphodiesterase |               oxidoreductase |
         +----------------------+                          |                 +------------+                              |
         |                      |                          |                 |            |                              |
         |                      v                          v                 |            v                              v
         |                  Malathion               Diethyl malate           |   Desmethyl Malathion                 Malaoxon
         |               monocarboxylate                                     |                                  only Ps. aeruginosa
         |                      |                                            |                                           |
         |            malathion |                                            |                                           |
         |      monocarboxylate |                                            |                                  malaoxon |
         v             esterase |                                            |                         phosphodiesterase |
     [Ethanol] <----------------+                                            |                                           |
         |                      |                                            |                                           |
         |                      v                                            |                                           v
         |                  Malathion                                        |                                [S-(Diethylsuccinyl)-]
         |                dicarboxylate                                      |                              [O-methylphosphorothioate]
         v                      |                                            |                                           |
   Intermediary       malathion |                                            |                      S-(diethylsuccinyl)- |
    Metabolism    dicarboxylate +----------------------+                     |                  O-methylphosphorothioate |
      (KEGG)     oxidoreductase |                      |                     |                         phosphodiesterase |
                                |                      |                     |                                           |
                                v                      v                     |                                           v
                            Dimethyl-            [Oxaloacetate]              |                                [S-(Diethylsuccinyl)-]
                         dithiophosphate               |                     |                                  [phosphorothioate]
                                |                      |                     |                                           |
                      dimethyl- |                      |                     |                              aryldialkyl- |
                dithiophosphate |                      v                     |                               phosphatase |
                 oxidoreductase |                 Intermediary               |                                           |
                                |                  Metabolism                |                                           |
                                v                    (KEGG)                  |                                           v
                      Dimethylthiophosphate                                  |                                 [Diethyl 2-mercapto-]
                                | |                   +----------------------+                                      [succinate]
                                | |                   |                                                                  |
          dimethylthiophosphate | +---------------------------------------+ dimethylthiophosphate                        |
              phosphodiesterase |                     |                   | oxidoreductase                             B |
                                +------------------+  |                   |                                              |
                                |                  |  |                   |                                              |
                                v                  |  |                   v                                              v
                       Methylthiophosphate         |  |           Dimethylphosphate                               Diethylsuccinate
                                |                  |  |                   |                                              |
                                |                  v  v                   |                                              |
            methylthiophosphate +-------------> [Methanol] <--------------+ dimethylphosphate           diethylsuccinate |
            phosphomonoesterase |                  |  ^                   | phosphodiesterase                   esterase |
                                |                  |  |                   |                                              |
                                v         +--------+  |                   v                                              v
                          Thiophosphate   |           |            Methylphosphate                                [Ethylsuccinate]
                                |         |           |                   |                                              |
                                |         v           |                   |                                              |
                  thiophosphate |       to the        +-------------------+ methylphosphate               ethylsuccinate |
                 oxidoreductase |      C1 Cycle                           | phosphomonoesterase                 esterase |
                                +--------------------+--------------------+                                              |
                                                     |                                                                   |
                                                     |                                                                   |
                                                     v                                                                   v
                                                 Phosphate                                                           Succinate
                                                                                                                         |
                                                                                                                         |
                                                                                                                         |
                                                                                                                         v
                                                                                                                   Intermediatry
                                                                                                                     Metabolism
                                                                                                                       (KEGG)